β-alanine biosynthesis IV

Source: MetaCyc pathway diagram

Identifier: PWY-5760

Processes:
1. spermine + O2 + H2O => spermidine + hydrogen peroxide + 3-aminopropanal
   catalysed by: spermine oxidase [peroxisome]; PAOh1; non-specific polyamine oxidase [peroxisome] (needs or is activated by FAD [peroxisome]) (inhibited by aminoguanidine [peroxisome], guazatine [peroxisome], putrescine [peroxisome]); non-specific polyamine oxidase
2. NAD(P)+ + 3-aminopropanal + H2O => β-alanine + 2 H+ + NAD(P)H
   catalysed by: aminopropionaldehyde dehydrogenase (inhibited by p-chloromercuribenzoate); 3-APAD (inhibited by N-ethylmaleimide, p-chloromercuribenzoate); aldehyde dehydrogenase
